Relations of Homo sapiens 3-(all-trans-decaprenyl)benzene-1,2-diol in HumanCyc, through Pathway Commons
The pairs below are inferred automatically from reactions and complexes. Any citations are for those, not for the pair itself.

3-(all-trans-decaprenyl)benzene-1,2-diol is used to produce 2-decaprenyl-6-methoxyphenol; S-adenosyl-L-homocysteine zwitterion.
3-(all-trans-decaprenyl)benzene-1,2-diol reacts with S-adenosyl-L-methionine zwitterion.